Curated chemical-gene interactions, Comparative Toxicogenomics Database
Organism: Homo sapiens

The compound results in decreased expression of protein:
- BSG (PMID 36574092)

Effects on cell and tissue processes:
- [ochratoxin A affects regulation of cellular metabolic process] which results in increased abundance of the compound, in Kidney Tubules, Proximal, Cell Line (PMID 30559759)
- [Zoledronic Acid affects regulation of cellular metabolic process] which results in decreased abundance of the compound, in Kidney Tubules, Proximal, Epithelial Cells, Cell Line (PMID 28871336)
- [Zoledronic Acid affects regulation of cellular metabolic process] which results in increased abundance of the compound, in Kidney Tubules, Proximal, Epithelial Cells, Cell Line (PMID 28871336)

Compound: Uridine Monophosphate (MeSH D014542)
